MNXR198901: caffeate:CoA ligase (AMP-forming)

Reaction: diphosphate + (E)-caffeoyl-CoA + AMP = (E)-caffeate + ATP + CoA
Mass and charge balanced.
Compounds:
- diphosphate (MNXM11; chebi:33019), HO7P2, charge -3, SMILES [H]OP(=O)([O-])OP(=O)([O-])[O-]
- (E)-caffeoyl-CoA (MNXM1369521; chebi:87136), C30H38N7O19P3S, charge -4, SMILES CC(C)(COP(=O)([O-])OP(=O)([O-])OC[C@H]1O[C@@H](N2C=NC3=C2N=CN=C3N)[C@H](O)[C@@H]1OP(=O)([O-])[O-])[C@@H](O)C(=O)NCCC(=O)NCCSC(=O)/C=C/C1=CC=C(O)C(O)=C1
- AMP (MNXM728294; chebi:456215), C10H12N5O7P, charge -2, SMILES NC1=NC=NC2=C1N=CN2[C@@H]1O[C@H](COP(=O)([O-])[O-])[C@@H](O)[C@H]1O
- (E)-caffeate (MNXM1370997; chebi:57770), C9H7O4, charge -1, SMILES O=C([O-])/C=C/C1=CC(O)=C(O)C=C1
- ATP (MNXM3; chebi:30616), C10H12N5O13P3, charge -4, SMILES NC1=NC=NC2=C1N=CN2[C@@H]1O[C@H](COP(=O)([O-])OP(=O)([O-])OP(=O)([O-])[O-])[C@@H](O)[C@H]1O
- CoA (MNXM727276; chebi:57287), C21H32N7O16P3S, charge -4, SMILES CC(C)(COP(=O)([O-])OP(=O)([O-])OC[C@H]1O[C@@H](N2C=NC3=C2N=CN=C3N)[C@H](O)[C@@H]1OP(=O)([O-])[O-])[C@@H](O)C(=O)NCCC(=O)NCCS
EC numbers: 6.2.1.12 (4-coumarate--CoA ligase)

The same reaction in each source database:
- KEGG R01943 (caffeate:CoA ligase (AMP-forming); 3,4-dihydroxy-trans-cinnamate:CoA ligase (AMP-forming)): ATP + Caffeate + CoA <=> AMP + Diphosphate + Caffeoyl-CoA
- MetaCyc RXN-1126: trans-caffeate + coenzyme A + ATP => (E)-caffeoyl-CoA + AMP + diphosphate
- Rhea 36299: (E)-caffeate + ATP + CoA = (E)-caffeoyl-CoA + AMP + diphosphate
- ModelSEED rxn01427 (Caffeate:CoA ligase (AMP-forming); 3,4-Dihydroxy-trans-cinnamate:CoA ligase (AMP-forming); R01943; caffeate coa ligase; feruloyl coenzyme A synthetase (AMP forming)): ATP + CoA + Caffeate = PPi + AMP + H+ + Caffeoyl-CoA
